EC 3.4.22.B70: SENP1 peptidase (BRENDA) (part 2 of 3)
Reaction: The enzyme catalyzes two essential functions in the SUMO pathway: processing of full-length SUMO-1, SUMO-2 and SUMO-3 to their mature forms and deconjugation of SUMO-1, SUMO-2 and SUMO-3 from targeted proteins. Deconjugates SUMO-1 from homeodomain-interacting protein kinase 2. Deconjugates SUMO-1 from histone deacetylase 1, which decreases its transcriptional repression activity. Cleavage of Gly97-/-His98 bond in the SUMO-1 precursor with release of the propeptide His-Ser-Thr-Val. Cleavage of Gly93-/-Val94 bond in the SUMO-2 precursor with release of the propeptide Val94-Thyr. Cleavage of the Gly92-/-Val93 in the SUMO-3 precursor with release of the propeptide Pro-Glu-Ser-Ser-Leu-Ala-Gly-His-Ser-Phe.

KM:
- enzyme-substrate complex formation kinetics, overview; Homo sapiens [Chen 2014]
- 0.0000018 mM for SUMO-1 precursor (pH 7.5, 30°C); Homo sapiens [Shen 2006a]
- 0.00000198 mM for SUMO-2 precursor (pH 7.5, 30°C); Homo sapiens [Shen 2006a]
- 0.00000224 mM for (SUMO-1)-RanGAP1 conjugate (pH 7.5, 30°C); Homo sapiens [Shen 2006a]
- 0.00000275 mM for (SUMO-2)-RanGAP1 conjugate (pH 7.5, 30°C); Homo sapiens [Shen 2006a]

kcat:
- 0.075 s-1 for SUMO-2 precursor (pH 7.5, 30°C); Homo sapiens [Shen 2006a]
- 18.2 s-1 for (SUMO-2)-RanGAP1 conjugate (pH 7.5, 30°C); Homo sapiens [Shen 2006a]
- 3.7 s-1 for SUMO-1 precursor (pH 7.5, 30°C); Homo sapiens [Shen 2006a]
- 8.3 s-1 for (SUMO-1)-RanGAP1 conjugate (pH 7.5, 30°C); Homo sapiens [Shen 2006a]

Function:
- NMR enzyme-substrate complex analysis, the distally bound beta-grasp domain of SUMO1 induces realignment of the catalytic residues that enhance the enzyme activity, mode of substrate recognition and binding, molecular dynamics, overview; Homo sapiens [Chen 2014]
- SENP1 is a target of SUMO modification and has targeting preference for SUMO paralogues and substrates; Homo sapiens [Chow 2012]
- enzyme SENP1 silencing has no influence on androgen receptor expression; Homo sapiens [Wu 2014]
- enzyme USPL1 has a catalytic domain with a C236-H456-D472 triad. Two tryptophanes close to the catalytic cysteine are needed to stably position the C-terminal diglycine motif of SUMO in the substrate tunnel; Homo sapiens [Schulz 2012]
- evolution (C13orf22l is a member of the C19 cysteine protease USP family, two families of SUMO isopeptidases are known, and C13orf22l represents a third type of SUMO protease. Zebrafish C13orf22l is a functional homologue of human USPL1); Danio rerio [Schulz 2012]
- evolution (USPL1 is a member of the C19 cysteine protease USP family, two families of SUMO isopeptidases are known, and USPL1 represents a third type of SUMO protease. W229, W237, Q405 and H421 are strictly conserved in USPL1 proteins, but different from residues in all other USPs); Homo sapiens [Schulz 2012]
- evolution (the enzyme belongs to the superfamily of Ubl-specific proteases being Cys proteases. In all SENPs, an aromatic side chain, such as that of Trp or Phe, forms the channel lid. The catalytic Cys residues are located within the closed catalytic channels for binding the C-termini of ubiquitin-likes, and the catalytic residues undergo conformational changes when these proteases form complexes with their substrates. SENP1 is a model system for the Ubl-specific proteases in the Cys protease superfamily because it shares the same biochemical mechanism and its catalytic Cys is similarly buried as those of other Ubl-specific proteases. The mode of substrate recognition and binding of SENP1 may be shared by other de-Ubl enzymes); Homo sapiens [Chen 2014]
- malfunction (RNA interference-mediated knockdown of SENP1 delays sister chromatid separation at metaphase); Homo sapiens [Cubenas-Potts 2013]
- malfunction (SENP1 knockdown impairs exocytosis at stimulatory glucose levels and blunts glucose-dependent insulin secretion from mouse and human islets. SENP1 overexpression also disrupts the association of SUMO1 with synaptotagmin VII and mimics the effect of glucose to enhance exocytosis); Mus musculus [Dai 2011]
- malfunction (Senp1 repression induces p53-mediated premature senescence); Homo sapiens [Yates 2008]
- malfunction (creation of SENP1 knockout mice based on a Cre-loxP system. Global deletion of SENP1 causes anemia and embryonic lethality between embryonic day 13.5 and postnatal day 1, correlating with erythropoiesis defects in the fetal liver); Mus musculus [Yu 2010]
- malfunction (defects in adipocyte differentiation as well as PPARgamma expression in Senp1-/- mouse embryonic fibroblast cells induced by adipogenic stimuli. Deficiency in SUMOylation reduces Sharp-1 suppression of adipogenesis); Homo sapiens [Liu 2014]
- malfunction (differential localization of nucleoporins upon codepletion of SENP1 and SENP2 in HeLa cells, immunohistochemic analysis, overview); Homo sapiens [Chow 2014]
- malfunction (embryos homozygous for this mutant allele, Senp1M1Mku show phenotypic abnormalities beginning at embryonic day (E) 11.5 with the majority dying between E12.5 and E14.5. Enzyme defects lead to accumulation of Sumo1-modified proteins in homozygous embryos, a lethal process, phenotypes, overview. Senp1Gt mutants express a truncated Senp1 affecting Sumo2/3 levels); Mus musculus [Sharma 2013]
- malfunction (enzyme USPL1 depletion does not affect global sumoylation, but causes striking coilin mislocalization and impairs cell proliferation, functions that are not dependent on USPL1 catalytic activity); Homo sapiens [Schulz 2012]
- malfunction (inhibition of endogenous enzyme SENP1 via the SENP1 dominant-negative mutant or shRNA-induced Pin1 SUMOylation in vivo. Knockdown of endogenous enzyme SENP1 expression also reduces Pin1-mediated cyclin D1 activation and again the enhanced ability of Pin1K6/63R to activate the cyclin D1 promoter is not reduced by enzyme SENP1); Homo sapiens [Chen 2013]
- malfunction (knockdown of SENP1 by SENP1-siRNA inhibits pancreatic cancer cell proliferation, migration, and invasion. Silencing of SENP1 results in downregulation of MMP-9, which is pivotal for PDAC cell growth and migration); Homo sapiens [Ma 2014]
- malfunction (many cells of enzyme heterozygous mutants c13orf22lhi3662Tg/hi3662Tg reveal a striking accumulation of coilin in nucleoli. Enzyme disruption is lethal to the embryo in zebrafish with strong necrotic phenotype in the central nervous system and eye at 2 days post fertilization and death at 4-5 days post fertilization); Danio rerio [Schulz 2012]
- malfunction (specifically, either RNAi depletion of SENP1/SENP2 or expression of dominantly interfering mutants of these proteins results in increased sumoylation of endogenous Nup153. Catalytically inactive SENP1 maintains specific attributes, although it has enhanced interaction with sumoylated Nup153, overview. Truncated SENP1CD is modified by both SUMO1 and SUMO2); Homo sapiens [Chow 2012]
- malfunction (the enzyme SENP1 inhibition by siRNA significantly suppresses neuroblastoma cell migration and invasion, overexpression of SENP1 promotes neuroblastoma cells migration and invasion); Homo sapiens [Yan 2016]
- physiological function (C13orf22l is required for integrity of Cajal bodies in zebrafish embryos); Danio rerio [Schulz 2012]
- physiological function (Pin1 is SUMOylated on Lys6 in the WW domain and on Lys63 in the PPIase domain. Pin1 SUMOylation inhibits its protein activity and oncogenic function, the enzyme removes the SUMO conjugates and activates Pin1 promoting the ability of Pin1 to induce centrosome amplification and cell transformation, overview. Enzyme SENP1 also increases Pin1 protein stability in cell cultures, and Pin1 levels are positively correlated with SENP1 levels in human breast cancer specimens. Pin1 SUMOylation on Lys6/63 as a distinct mechanism to inhibit its activity and function but also identify a critical role for SENP1-mediated deSUMOylation in promoting Pin1 function during tumorigenesis); Homo sapiens [Chen 2013]
- physiological function (SENP1 can regulate that androgen receptor-dependent transcription through desumoylation of histone deacetylase); Homo sapiens [Cheng 2004]
- physiological function (SENP1 is a specific protease to regulate the SUMOylation status of peroxisome proliferator-activated receptor coactivator 1alpha, i.e. PGC-1alpha. The enzyme SENP1 also promotes PGC-1alpha transcription activity, which is essential for the expression of mitochondrial genes and subsequently mitochondrial biogenesis. SENP1 is essential for expression of nuclear mitochondrial genes); Homo sapiens [Cai 2012]
- physiological function (SENP1 physically interacts with the chromatin remodeler chromodomain helicase DNA-binding protein CHD3. CHD3-and SENP1-KO cells reveal a large degree of overlap in differential chromatin openness between these two mutant cell lines. CHD3 and SENP1 may associate with CCCTC-binding factor (CTCF) and SUMOylated chromatin-associated factors. SENP1 and CHD3 proteins co-regulate the expression of several genes); Homo sapiens [Rodriguez-Castaneda 2018]
- physiological function (SENP1 plays a key role in the regulation of the hypoxic response through regulation of HIF1alpha stability and SUMOylation can serve as a direct signal for ubiquitin-dependent degradation); Mus musculus [Cheng 2007]
- physiological function (SENP1 regulates the development and function of myeloid-derived suppressor cells. SENP1 deficiency in myeloid cells promotes myeloid-derived suppressor cell expansion in bone marrow, spleen, and other organs. Senp1-/- myeloid-derived suppressor cell show stronger immunosuppressive activity than Senp1+/+ myeloid-derived suppressor cells. No defects in the differentiation of myeloid precursor cells are observed in Senp1-/- mice. SENP1-mediated regulation of myeloid-derived suppressor cell is dependent on STAT3 signaling. CD45 is SUMOylated in myeloid-derived suppressor cells and SENP1 can deconjugate SUMOylated CD45); Mus musculus [Huang 2019]
- physiological function (SENP1 reverses the ligand-induced SUMOylation of androgen receptor and helps fine tune the cellular responses to androgens in a target promoter-selective manner. SENP1 stimulates the activity of holo-androgen receptor on compound androgen response element-containing promoters. The effects of SENP1 on androgen receptor dependent transcription are dependent on catalytic activity and require intact SUMO acceptor sites in androgen receptor, indicating that their coactivating effects are mainly due to their direct isopeptidase activity on holo-androgen receptor); Homo sapiens [Kaikkonen 2009]
- physiological function (SENP1, as well as SENP2, regulates the proper localization of nucleoporins, overview. The enzyme interacts with the nucleoporin Nup153 via a dual interface that includes a bridging interaction with the soluble transport receptor importin beta and a SUMO-mediated mechanism. SENP1 and SENP2 are not required for localization of the transmembrane proteins nucleoporin POM121 and inner nuclear envelope protein Sun1 or expansion of the interphase nuclear envelope); Homo sapiens [Chow 2014]
- physiological function (SENP1, is required for glucose-dependent insulin secretion. SUMOylation acutely regulates insulin secretion by the direct and reversible inhibition of beta-cell exocytosis in response to intracellular Ca(2+) elevation); Mus musculus [Dai 2011]
- physiological function (SUMO-specific protease 1 regulates pancreatic cancer cell proliferation and invasion by targeting MMP-9. Enzyme SENP1 is positively associated with lymph node metastasis and TNM stage); Homo sapiens [Ma 2014]
- physiological function (USPL1 is an essential Cajal body protein required for coilin localization and cell proliferation. USPL1 represents a third type of SUMO protease, with essential functions in Cajal body biology. The conserved areas in USPL1 might be involved in SUMO recognition); Homo sapiens [Schulz 2012]
- physiological function (abrogation of elevated SENP1 mRNA in prostate cancer cells significantly decreases androgen-mediated cell growth. Increased SENP1 expression directly modulates androgen receptor-dependent cell proliferation and transcription, SENP1 could play an important role in prostate carcinogenesis); Homo sapiens [Bawa-Khalfe 2007]
- physiological function (enzyme SENP1 is an important mediator of precise spatial and temporal control of sumoylation in mitosis required for chromosome segregation); Homo sapiens [Cubenas-Potts 2013]
- physiological function (enzyme SENP1 plays a key role in tumor angiogenesis, because it regulates the stability of hypoxia-inducible factor 1alpha, which is a key player in the formation of new blood vessels to support tumor growth. It is highly expressed in human prostate cancer specimens and regulates androgen receptor activities The enzyme is responsible for processing small ubiquitin-like modifier, SUMO); Homo sapiens [Chen 2014]
- physiological function (enzyme Senp1 is essential for desumoylating Sumo1-modified proteins but dispensable for Sumo2 and Sumo3 deconjugation in the mouse embryo, overview. Senp1 is the primary activity for desumoylation of Sumo1-modified proteins); Mus musculus [Sharma 2013]
- physiological function (may be required for proliferation of normal human cells); Homo sapiens [Yates 2008]
- physiological function (mediates TNF-induced desumoylation and cytoplasmic translocation of HIPK1 to enhance apoptosis signal-regulating kinase-1-dependent apoptosis); Homo sapiens [Li 2008]
- physiological function (modification of proteins by small ubiquitin-like modifier (SUMO) plays an important role in the function, compartmentalization, and stability of target proteins, contributing to the regulation of diverse processes. SUMO-1 modification can be regulated not only at the level of conjugation, it may also be reversed by a class of proteases known as the SUMO-specific proteases); Homo sapiens [Bailey 2004]
- physiological function (silencing of SENP1 promotes cellular apoptosis, and inhibits proliferation and migration of PC-3M cells. SENP1 silencing increases the SMAD4 expression at protein level, upregulates E-cadherin and downregulates vimentin expression. SMAD4 interference abolishes SENP1-mediated upregulation of E-cadherin. SENP1 overexpression in LNCaP cells reduces SMAD4 protein, and promotes epithelial mesenchymal transition via decreasing E-cadherin and increasing vimentin); Homo sapiens [Zhang 2017]
- physiological function (the SUMO protease SENP1 regulates cell migration and invasion in neuroblastoma and can regulate the expression of CDH1, MMP9 and MMP2, overview. SUMO proteases remove SUMO, i.e. small ubiquitin-like modifier, conjugate from proteins, and their expression is deregulated in diverse cancers. SUMOylation and deSUMOylation are dynamic mechanisms regulating a spectrum of protein activities); Homo sapiens [Yan 2016]
- physiological function (the SUMO proteases play roles both in processing SUMO during the biogenesis of this peptide moiety and also in reversing SUMO modification on specific targets to control the activities conferred by this posttranslational modification. Specificity of the role for SENP1 and SENP2 in maintaining desumoylation of Nup153); Homo sapiens [Chow 2012]
- physiological function (the enzyme SENP1 is involved in deconjugation of proteins, such as the androgen receptor, from small ubiquitin modifier, SUMO, proteins, a dynammic and reversible posttranslational modification. The enzyme is essential to cadmium-induced enhancement of androgen receptor activity); Homo sapiens [Wu 2014]
- physiological function (the enzyme controls adipocyte differentiation. Adipocyte differentiation is regulated by a transcriptional cascade that mainly includes CCAAT/enhancer-binding protein family members and the nuclear receptor peroxisome proliferator-activated receptor gamma, PPARgamma. SENP1 is a specific de-SUMOylation protease for Sharp-1, a repressor for PPARgamma transcription and adipogenesis. SENP1 enhances adipogenesis through de-SUMOylation of Sharp-1, which then releases Sharp-1 repression of PPARgamma expression and adipocyte differentiation); Homo sapiens [Liu 2014]
- physiological function (the enzyme plays an important role in the occurrence and development of prostate cancer); Homo sapiens [Chen 2012]
- physiological function (transient middle cerebral artery occlusion in mice followed by 6, 12 and 24 h reperfusion significantly enhances SENP1 levels in the affected brain area, independent of transcription. The levels of SUMO1-conjugated proteins are decreased by schemia/reperfusion in cortical neurons of control littermate mice, but unchanged in that of animals with conditional ablation of SENP1 gene from adult principal neurons. The SENP1 cKO mice exhibit a significant increase in infarct volume in the cerebral cortex and more severe motor impairment in response to schemia/reperfusion as compared with the control littermates. Cortical neurons from schemia/reperfusion-injured SENP1 cKO mice become more apoptotic than that from control littermates. Overexpression of SENP1 in somatosensory cortices of adult wild-type (WT) mice suppresses schemia/reperfusion-induced neuronal apoptosis); Mus musculus [Zhang 2016]

Expression:
- SENP1 levels are influenced by the presence of nucleoporin Nup153; Homo sapiens [Chow 2012]
- down-regulated (enzyme SENP1 silencing by expression of siRNA); Homo sapiens [Chen 2013]
- up-regulated (IL-6 induces SENP1 mRNA expression in Hep3B cells); Homo sapiens [Ohbayashi 2008]
- up-regulated (SENP1 expression can be induced by hypoxia. Induction of SENP1 expression is mediated by hypoxia-inducible factor HIF-1alpha); Homo sapiens [Xu 2010]
- up-regulated (cadmium induces SENP1 expression in LNCaP cells); Homo sapiens [Wu 2014]

Localisation:
- Cajal body; Danio rerio [Schulz 2012]
- Cajal body (enzyme USPL1 is a low-abundance protein that colocalizes with coilin in cajal bodies. USPL1 is an essential Cajal body component); Homo sapiens [Schulz 2012]
- cytoplasm (C603S is exclusively nuclear in comparison with the wild-type SENP1, which is consistently present in the cytoplasm, albeit at low steady state levels); Homo sapiens [Bailey 2004]
- cytoplasm (SENP1 is localized in the cytoplasm where it is complexed with an antioxidant protein thioredoxin. Tumor necrosis factor (TNF) induces the release of SENP1 from thioredoxin as well as nuclear translocation of SENP1); Homo sapiens [Li 2008]
- cytoplasm (SENP1 shuttles between the cytoplasm and the nucleus. SENP1 contains the nuclear export sequence (NES) within the extreme carboxyl-terminal region, and SENP1 is exported to the cytoplasm in a NES-dependent manner); Homo sapiens [Kim 2005]
- nuclear envelope; Homo sapiens [Chow 2014, Chow 2012]
- nuclear pore complex; Homo sapiens [Chow 2014]
- nucleoplasm; Homo sapiens [Schulz 2012]
- nucleus; Homo sapiens [Kaikkonen 2009, Cai 2012, Wu 2014, Ma 2014]
- nucleus (C603S is exclusively nuclear in comparison with the wild-type SENP1, which is consistently present in the cytoplasm, albeit at low steady state levels. Presence of a single nonconsensus nuclear localization signal within the N-terminus of the protein. Residues within the predicted NLS1 region around positions 170-180 are critical for the nuclear localization of SENP1. SENP1 localization may be influenced by the expression of proteins that are targets of SUMO-1 modification, such as HDAC4 and PML, which affects the relative levels and localization of SUMO-1 conjugates within the cell); Homo sapiens [Bailey 2004]
- nucleus (SENP1 is localized in the cytoplasm where it is complexed with an antioxidant protein thioredoxin. Tumor necrosis factor (TNF) induces the release of SENP1 from thioredoxin as well as nuclear translocation of SENP1); Homo sapiens [Li 2008]
- nucleus (SENP1 is primarily localized in the nucleus); Homo sapiens [Chen 2013]
- nucleus (SENP1 shuttles between the cytoplasm and the nucleus. SENP1 contains the nuclear export sequence (NES) within the extreme carboxyl-terminal region, and SENP1 is exported to the cytoplasm in a NES-dependent manner. As sumoylations are nuclear events and most SUMO-conjugates are located within the nucleus, it appears that SENP1 might find its cellular targets subsequent to its nuclear relocalization); Homo sapiens [Kim 2005]
- nucleus (the enzyme SENP1 is targeted to kinetochores in mitosis); Homo sapiens [Cubenas-Potts 2013]

Source tissue:
- adipocyte; Homo sapiens [Liu 2014]
- brain; Mus musculus, Homo sapiens [Zhang 2016, Xia 2016]
- breast cancer cell (enzyme SENP1 levels are positively correlated with substrate Pin1 levels in human breast cancer specimens); Homo sapiens [Chen 2013]
- carcinoma cell (the enzyme expression is deregulated in cancers); Homo sapiens [Chen 2013]
- embryo; Mus musculus, Danio rerio [Sharma 2013, Schulz 2012]
- endothelial cell; Homo sapiens [Li 2008]
- fibroblast; Homo sapiens [Yates 2008]
- GI-LA-N cell; Homo sapiens [Yan 2016]
- glioma cell; Homo sapiens [Xia 2016]
- HAP-1 cell; Homo sapiens [Rodriguez-Castaneda 2018]
- HEK-293 cell; Homo sapiens [Rodriguez-Castaneda 2018]
- K-562 cell; Homo sapiens [Rodriguez-Castaneda 2018]
- liver; Homo sapiens [Xu 2005]
- LNCaP cell; Homo sapiens [Wu 2014, Zhang 2017]
- MCF-10A cell; Homo sapiens [Chen 2013]
- neuroblastoma cell (metastatic neuroblastoma tissue); Homo sapiens [Yan 2016]
- neuron; Mus musculus [Zhang 2016]
- ovary; Homo sapiens [Xu 2005]
- pancreas; Homo sapiens [Xu 2005]
- pancreatic ductal adenocarcinoma cell (enzyme SENP1 is upregulated in pancreatic ductal adenocarcinoma tissues compared with adjacent normal tissues); Homo sapiens [Ma 2014]
- PC-3 cell; Homo sapiens [Qiao 2011]
- PC-3M cell (prostate cancer cell); Homo sapiens [Zhang 2017]
- prostate (SENP1 modulates prostate epithelial cell proliferation); Mus musculus [Bawa-Khalfe 2010]
- prostate cancer cell; Homo sapiens [Kaikkonen 2009, Chen 2012, Chen 2014]
- prostate cancer cell (elevation of SENP1 mRNA in prostate cancer cells as compared with normal prostate epithelial cells); Homo sapiens [Bawa-Khalfe 2007]
- prostate epithelium cell line (elevation of SENP1 mRNA in prostate cancer cells as compared with normal prostate epithelial cells); Homo sapiens [Bawa-Khalfe 2007]
- SK-N-SH cell; Homo sapiens [Yan 2016]
- small intestine; Homo sapiens [Xu 2005]
- spleen; Homo sapiens [Xu 2005]
- testis (highest expression); Homo sapiens [Xu 2005]
- thymus; Homo sapiens [Xu 2005]
- umbilical vein endothelial cell (HUVEC); Homo sapiens [Xu 2010]
- urine; Homo sapiens [Brems-Eskildsen 2010]

Post-translational modification:
- sumoylation (SENP1 is itself a target for SUMO-1 modification but that this modification is normally rapidly reversed by an autocatalytic activity removing the SUMO-1, with little of the modified form accumulating. In the mutant SENP1 (C603S), the absence of proteolytic activity resulted in the detection of the conjugated form); Homo sapiens [Bailey 2004]

Variants:
- construction of a SENP1 catalytically inactive/dominant negative Cys-to-Ser SENP1 mutant or a SENP1 shRNA construct, enzyme SENP1 silencing by expression of siRNA; Homo sapiens [Chen 2013]
- construction of several allelic defective enzyme mutants and a truncated mutant Senp1, overview, and a Senp1-beta-geo fusion protein, Expression of the amino half of Senp1 reduces Senp2 levels; Mus musculus [Sharma 2013]
- residues 415643 of SENP1 are expressed and purified from Escherichia coli and are shown to be catalytically active in SUMO processing and deconjugation; Homo sapiens [Shen 2006b]
- silencing of SENP1 by siRNA; Homo sapiens [Wu 2014]
- the deletion of the C-terminal portion to aa 634 induces the nuclear localization of SENP1. Further deletion to aa 574 results in the diffused localization of SENP1 both to the nucleus and the cytoplasm. This result suggests that there might be a motif for the nuclear localization of SENP1 in the region from aa 574 to 633; Homo sapiens [Kim 2005]
- very few cells express the exogenous SENP1 436-644 core domain construct, and in any positive cells expression is at extremely low levels. The SENP1 436-644 C603S construct, however, is readily detected, often with very high levels of expression; Homo sapiens [Bailey 2004]
- wild-type and inactive USPL1 variants rescue proliferation and coilin localization. Construction of His-GST-TEV-USPL1cat variants and analysis of their SUMO-AMC hydrolysis and SUMO binding. Four mutants show severe and two mutants moderate loss of activity, accompanied by severe or moderate reduction in binding; Homo sapiens [Schulz 2012]
- C236S (site-directed mutagenesis, the mutant is not inhibited by suicide inhibitor Strep-TEV-HA-SUMO-vinylmethylester in contrast to the wild-type enzyme); Homo sapiens [Schulz 2012]
- C599S (site-directed mutagenesis, the active site mutant precipitates SUMO1ylated proteins but not SUMO2/3-modified substrate); Mus musculus [Sharma 2013]
- C602A (completely inactive in processing of SUMO-2 and in deconjugating SUMO-2); Homo sapiens [Shen 2006b]
- C603A (the mutant is unable to desumoylate the (SUMO-1)-homeodomain-interacting protein kinase 2 conjugate); Homo sapiens [Kim 2005]
- C603S (SENP1C603S enhances both SUMO-1 and SUMO-2 modifications); Homo sapiens [Kaikkonen 2009]
- C603S (a catalytically inactive mutant of the SENP1 catalytic domain); Homo sapiens [Chen 2014]
- C603S (inactive in maturation and de-conjugation reactions); Homo sapiens [Xu 2006]
- C603S (inactive mutant enzyme. C603S is exclusively nuclear in comparison with the wild-type SENP1, which is consistently present in the cytoplasm, albeit t low steady state levels. SENP1 is itself a target for SUMO-1 modification but that this modification is normally rapidly reversed by an autocatalytic activity removing the SUMO-1, with little of the modified form accumulating. In the mutant SENP1 (C603S), the absence of proteolytic activity resul in the detection of the conjugated form); Homo sapiens [Bailey 2004]
- D441A (mutant protein is indistinguishable from that of the wild-type protein in both processing and deconjugation); Homo sapiens [Shen 2006b]
- D468A (mutated protein is only slightly impaired in processing and not at all in deconjugation); Homo sapiens [Shen 2006b]
- D550A (completely inactive in processing of SUMO-2 and in deconjugating SUMO-2); Homo sapiens [Shen 2006b]
- F496A (altered protein retains significant levels of deconjugation activity); Homo sapiens [Shen 2006b]
- H529A (altered protein retains significant levels of deconjugation activity); Homo sapiens [Shen 2006b]
- H533A (completely inactive in processing of SUMO-2 and in deconjugating SUMO-2); Homo sapiens [Shen 2006b]
- Q596A (mutant of SENP1 is severely impaired in both deconjugation and processing); Homo sapiens [Shen 2006b]
- R511A (mutant has reduced activity, but is unaffected in deconjugation); Homo sapiens [Shen 2006b]
- V532A (mutation has no effect on either deconjugation or processing); Homo sapiens [Shen 2006b]
- W229L (site-directed mutagenesis, mutation to the residue found in USP2 and other ubiquitin-specific USPs dramatically impairs SUMO binding and cleavage); Homo sapiens [Schulz 2012]
- W237F (site-directed mutagenesis, mutation to the residue found in USP2 and other ubiquitin-specific USPs dramatically impairs SUMO binding and cleavage); Homo sapiens [Schulz 2012]
- W512A (mutant has a reduced deconjugation activity in vitro, its deconjugation activity in vivo is only impaired to a small extent); Homo sapiens [Shen 2006b]

References:
[Xu 2006] Xu, Z.; Chau, S.F.; Lam, K.H.; Chan, H.Y.; Ng, T.B.; Au, S.W. Crystal structure of the SENP1 mutant C603S-SUMO complex reveals the hydrolytic mechanism of SUMO-specific protease (2006), Biochem. J., 398, 345-352.
[Cheng 2007] Cheng, J.; Kang, X.; Zhang, S.; Yeh, E.T. SUMO-specific protease 1 is essential for stabilization of HIF1alpha during hypoxia (2007), Cell, 131, 584-595.
[Bawa-Khalfe 2007] Bawa-Khalfe, T.; Cheng, J.; Wang, Z.; Yeh, E.T. Induction of the SUMO-specific protease 1 transcription by the androgen receptor in prostate cancer cells (2007), J. Biol. Chem., 282, 37341-37349.
[Shen 2006a] Shen, L.; Tatham, M.H.; Dong, C.; Zagorska, A.; Naismith, J.H.; Hay, R.T. SUMO protease SENP1 induces isomerization of the scissile peptide bond (2006), Nat. Struct. Mol. Biol., 13, 1069-1077.
[Yates 2008] Yates, K.E.; Korbel, G.A.; Shtutman, M.; Roninson, I.B.; DiMaio, D. Repression of the SUMO-specific protease Senp1 induces p53-dependent premature senescence in normal human fibroblasts (2008), Aging Cell, 7, 609-621.
[Ohbayashi 2008] Ohbayashi, N.; Kawakami, S.; Muromoto, R.; Togi, S.; Ikeda, O.; Kamitani, S.; Sekine, Y.; Honjoh, T.; Matsuda, T. The IL-6 family of cytokines modulates STAT3 activation by desumoylation of PML through SENP1 induction (2008), Biochem. Biophys. Res. Commun., 371, 823-828.
[Xu 2005] Xu, Z.; Au, S.W. Mapping residues of SUMO precursors essential in differential maturation by SUMO-specific protease, SENP1 (2005), Biochem. J., 386, 325-330.
[Shen 2006b] Shen, L.N.; Dong, C.; Liu, H.; Naismith, J.H.; Hay, R.T. The structure of SENP1-SUMO-2 complex suggests a structural basis for discrimination between SUMO paralogues during processing (2006), Biochem. J., 397, 279-288.
[Brems-Eskildsen 2010] Brems-Eskildsen, A.S.; Zieger, K.; Toldbod, H.; Holcomb, C.; Higuchi, R.; Mansilla, F.; Munksgaard, P.P.; Borre, M.; Orntoft, T.F.; Dyrskjot, L. Prediction and diagnosis of bladder cancer recurrence based on urinary content of hTERT, SENP1, PPP1CA, and MCM5 transcripts (2010), BMC Cancer, 10, 646.
[Li 2008] Li, X.; Luo, Y.; Yu, L.; Lin, Y.; Luo, D.; Zhang, H.; He, Y.; Kim, Y.O.; Kim, Y.; Tang, S.; Min, W. SENP1 mediates TNF-induced desumoylation and cytoplasmic translocation of HIPK1 to enhance ASK1-dependent apoptosis (2008), Cell Death Differ., 15, 739-750.
[Dai 2011] Dai, X.Q.; Plummer, G.; Casimir, M.; Kang, Y.; Hajmrle, C.; Gaisano, H.Y.; Manning Fox, J.E.; MacDonald, P.E. SUMOylation regulates insulin exocytosis downstream of secretory granule docking in rodents and humans (2011), Diabetes, 60, 838-847.
[Kim 2005] Kim, Y.H.; Sung, K.S.; Lee, S.J.; Kim, Y.O.; Choi, C.Y.; Kim, Y. Desumoylation of homeodomain-interacting protein kinase 2 (HIPK2) through the cytoplasmic-nuclear shuttling of the SUMO-specific protease SENP1 (2005), FEBS Lett., 579, 6272-6278.
[Bailey 2004] Bailey, D.; O'Hare, P. Characterization of the localization and proteolytic activity of the SUMO-specific protease, SENP1 (2004), J. Biol. Chem., 279, 692-703.
[Bawa-Khalfe 2010] Bawa-Khalfe, T.; Cheng, J.; Lin, S.H.; Ittmann, M.M.; Yeh, E.T. SENP1 induces prostatic intraepithelial neoplasia through multiple mechanisms (2010), J. Biol. Chem., 285, 25859-25866.
[Xu 2010] Xu, Y.; Zuo, Y.; Zhang, H.; Kang, X.; Yue, F.; Yi, Z.; Liu, M.; Yeh, E.T.; Chen, G.; Cheng, J. Induction of SENP1 in endothelial cells contributes to hypoxia-driven VEGF expression and angiogenesis (2010), J. Biol. Chem., 285, 36682-36688.
[Yu 2010] Yu, L.; Ji, W.; Zhang, H.; Renda, M.J.; He, Y.; Lin, S.; Cheng, E.C.; Chen, H.; Krause, D.S.; Min, W. SENP1-mediated GATA1 deSUMOylation is critical for definitive erythropoiesis (2010), J. Exp. Med., 207, 1183-1195.
[Cheng 2004] Cheng, J.; Wang, D.; Wang, Z.; Yeh, E.T. SENP1 enhances androgen receptor-dependent transcription through desumoylation of histone deacetylase 1 (2004), Mol. Cell. Biol., 24, 6021-6028.
[Kaikkonen 2009] Kaikkonen, S.; Jääskeläinen, T.; Karvonen, U.; Rytinki, M.M.; Makkonen, H.; Gioeli, D.; Paschal, B.M.; Palvimo, J.J. SUMO-specific protease 1 (SENP1) reverses the hormone-augmented SUMOylation of androgen receptor and modulates gene responses in prostate cancer cells (2009), Mol. Endocrinol., 23, 292-307.
[Qiao 2011] Qiao, Z.; Wang, W.; Wang, L.; Wen, D.; Zhao, Y.; Wang, Q.; Meng, Q.; Chen, G.; Wu, Y.; Zhou, H. Design, synthesis, and biological evaluation of benzodiazepine-based SUMO-specific protease 1 inhibitors (2011), Bioorg. Med. Chem. Lett., 21, 6389-6392.
[Chen 2012] Chen, Y.; Wen, D.; Huang, Z.; Huang, M.; Luo, Y.; Liu, B.; Lu, H.; Wu, Y.; Peng, Y.; Zhang, J. 2-(4-Chlorophenyl)-2-oxoethyl 4-benzamidobenzoate derivatives, a novel class of SENP1 inhibitors: Virtual screening, synthesis and biological evaluation (2012), Bioorg. Med. Chem. Lett., 22, 6867-6870.
[Yan 2016] Yan, X.M.; Xu, Z.Q.; Zhou, Y.; Wang, J.; Pan, J.; Yuan, L.Q.; Fu, M.C.; Xia, H.L.; Cao, X.; Zhang, T. SENP1 regulates cell migration and invasion in neuroblastoma (2016), Biotechnol. Appl. Biochem., 63, 435-440.
[Chen 2013] Chen, C.H.; Chang, C.C.; Lee, T.H.; Luo, M.; Huang, P.; Liao, P.H.; Wei, S.; Li, F.A.; Chen, R.H.; Zhou, X.Z.; Shih, H.M.; Lu, K.P. SENP1 deSUMOylates and regulates Pin1 protein activity and cellular function (2013), Cancer Res., 73, 3951-3962.
[Sharma 2013] Sharma, P.; Yamada, S.; Lualdi, M.; Dasso, M.; Kuehn, M.R. Senp1 is essential for desumoylating Sumo1-modified proteins but dispensable for Sumo2 and Sumo3 deconjugation in the mouse embryo (2013), Cell Rep., 3, 1640-1650.
[Schulz 2012] Schulz, S.; Chachami, G.; Kozaczkiewicz, L.; Winter, U.; Stankovic-Valentin, N.; Haas, P.; Hofmann, K.; Urlaub, H.; Ovaa, H.; Wittbrodt, J.; Meulmeester, E.; Melchior, F. Ubiquitin-specific protease-like 1 (USPL1) is a SUMO isopeptidase with essential, non-catalytic functions (2012), EMBO Rep., 13, 930-938.
[Cai 2012] Cai, R.; Yu, T.; Huang, C.; Xia, X.; Liu, X.; Gu, J.; Xue, S.; Yeh, E.T.; Cheng, J. SUMO-specific protease 1 regulates mitochondrial biogenesis through PGC-1alpha (2012), J. Biol. Chem., 287, 44464-44470.
[Liu 2014] Liu, B.; Wang, T.; Mei, W.; Li, D.; Cai, R.; Zuo, Y.; Cheng, J. Small ubiquitin-like modifier (SUMO) protein-specific protease 1 de-SUMOylates Sharp-1 protein and controls adipocyte differentiation (2014), J. Biol. Chem., 289, 22358-22364.
[Cubenas-Potts 2013] Cubenas-Potts, C.; Goeres, J.D.; Matunis, M.J. SENP1 and SENP2 affect spatial and temporal control of sumoylation in mitosis (2013), Mol. Biol. Cell, 24, 3483-3495.
[Chow 2014] Chow, K.H.; Elgort, S.; Dasso, M.; Powers, M.A.; Ullman, K.S. The SUMO proteases SENP1 and SENP2 play a critical role in nucleoporin homeostasis and nuclear pore complex function (2014), Mol. Biol. Cell, 25, 160-168.
[Chen 2014] Chen, C.H.; Namanja, A.T.; Chen, Y. Conformational flexibility and changes underlying activation of the SUMO-specific protease SENP1 by remote substrate binding (2014), Nat. Commun., 5, 4968.
[Chow 2012] Chow, K.H.; Elgort, S.; Dasso, M.; Ullman, K.S. Two distinct sites in Nup153 mediate interaction with the SUMO proteases SENP1 and SENP2 (2012), Nucleus, 3, 349-358.
[Wu 2014] Wu, R.; Cui, Y.; Yuan, X.; Yuan, H.; Wang, Y.; He, J.; Zhao, J.; Peng, S. SUMO-specific protease 1 modulates cadmium-augmented transcriptional activity of androgen receptor (AR) by reversing AR SUMOylation (2014), Toxicol. Lett., 229, 405-413.
[Ma 2014] Ma, C.; Wu, B.; Huang, X.; Yuan, Z.; Nong, K.; Dong, B.; Bai, Y.; Zhu, H.; Wang, W.; Ai, K. SUMO-specific protease 1 regulates pancreatic cancer cell proliferation and invasion by targeting MMP-9 (2014), Tumour Biol., 35, 12729-12735.
[Huang 2019] Huang, X.; Zuo, Y.; Wang, X.; Wu, X.; Tan, H.; Fan, Q.; Dong, B.; Xue, W.; Chen, G.Q.; Cheng, J. SUMO-specific protease 1 is critical for myeloid-derived suppressor cell development and function (2019), Cancer Res., 79, 3891-3902 .
[Zhang 2016] Zhang, H.; Wang, Y.; Zhu, A.; Huang, D.; Deng, S.; Cheng, J.; Zhu, M.X.; Li, Y. SUMO-specific protease 1 protects neurons from apoptotic death during transient brain ischemia/reperfusion (2016), Cell Death Dis., 7, e2484 .
[Xia 2016] Xia, W.; Tian, H.; Cai, X.; Kong, H.; Fu, W.; Xing, W.; Wang, Y.; Zou, M.; Hu, Y.; Xu, D. Inhibition of SUMO-specific protease 1 induces apoptosis of astroglioma cells by regulating NF-kappaB/Akt pathways (2016), Gene, 595, 175-179 .
[Zhang 2017] Zhang, X.; Wang, H.; Wang, H.; Xiao, F.; Seth, P.; Xu, W.; Jia, Q.; Wu, C.; Yang, Y.; Wang, L. SUMO-specific cysteine protease 1 promotes epithelial mesenchymal transition of prostate cancer cells via regulating SMAD4 deSUMOylation (2017), Int. J. Mol. Sci., 18, 808 .
[Rodriguez-Castaneda 2018] Rodriguez-Castaneda, F.; Lemma, R.B.; Cuervo, I.; Bengtsen, M.; Moen, L.M.; Ledsaak, M.; Eskeland, R.; Gabrielsen, O.S. The SUMO protease SENP1 and the chromatin remodeler CHD3 interact and jointly affect chromatin accessibility and gene expression (2018), J. Biol. Chem., 293, 15439-15454 .